Possible Homo sapiens genes, matched automatically to the figure's text: TNF, IL6, HMOX1, NFKB1, NFKB2, REL, RELA, RELB

Caption: The mechanism by which Kae protects blood vessels from damage.
Paper: Kaempferol Protects Blood Vessels From Damage Induced by Oxidative Stress and Inflammation in Association With the Nrf2/HO-1 Signaling Pathway. He Yao, et al. Front Pharmacol. 2020;11:1118. PMC7387620, Figure 6
Pathway figure: Mechanism by which Kae protects blood vessels from damage
